TLR6: pathway-derived functional interactions
Reactome functional interaction network. Organism: Homo sapiens.

TLR6 acts on [activation, same complex, shared input] TRAF6.
TLR6 acts on [activation] CHUK, IKBKB, IKBKG, SNAP23.
TLR6 is acted on by [activation, same complex, shared input] CD14.
TLR6 is acted on by [expression control] BCL11A, CEBPB, CTCF, EP300, MEF2A, MEF2C, NFKB1, POU2F2, RAD21, SP1, SPI1, TCF12, TFAP2A, WRNIP1, YY1.
TLR6 is functionally linked, without direction, to [same complex, shared input] APOB, BTK, CD36, IRAK1, IRAK2, IRAK4, MYD88, TIRAP, TLR2.
TLR6 is functionally linked, without direction, to [same complex] TLR4.
TLR6 is functionally linked, without direction, to [shared input] VCAN.
TLR6 is inhibited by (-) [inhibition] IRAK3, SIGIRR, SOCS1.